Relations of Homo sapiens SLC10A1 in Comparative Toxicogenomics Database, through Pathway Commons
Gene-to-gene relations here were derived automatically, often by joining two papers through a shared chemical. They need not mean that one gene acts on the other.

SLC10A1 catalyses a step that follows the step catalysed by CYP27A1 [PMID 12029625, 12368294, 15841457, 16477808]; CYP7A1 [PMID 2407297, 2744357, 10809780, 12029625, 12815072, 15696852 and 2 more]; FGF19 [PMID 15841457, 22268002]; FGFR4 [PMID 15750181, 15841457].
SLC10A1 catalyses a step that precedes the step catalysed by CYP3A4 [PMID 29024779, 36473578].
SLC10A1 changes the state of ABCB7 [PMID 27129696, 32209977]; ANXA4 [PMID 27129696, 32209977]; ARHGAP6 [PMID 27129696, 32209977]; AZI2 [PMID 27129696, 32209977]; CAPZB [PMID 27129696, 32209977]; CASP3 [PMID 15767249, 16322111, 29024779]; CCNI2 [PMID 27129696, 32209977]; CD109 [PMID 27129696, 32209977]; CD180 [PMID 27129696, 32209977]; CD93 [PMID 27129696, 32209977]; CDC20 [PMID 27129696, 32209977]; COPA [PMID 27129696, 32209977]; DCAF4 [PMID 27129696, 32209977]; DOT1L [PMID 27129696, 32209977]; ELAC1 [PMID 27129696, 32209977]; ENPP7 [PMID 27129696, 32209977]; FLRT3 [PMID 27129696, 32209977]; FN1 [PMID 27129696, 32209977]; HSPA5 [PMID 27129696, 32209977]; HSPA9 [PMID 27129696, 32209977]; HUWE1 [PMID 21507240, 29024779]; IKBKB [PMID 27129696, 32209977]; IKZF4 [PMID 27129696, 32209977]; IL17RE [PMID 27129696, 32209977]; IL31RA [PMID 27129696, 32209977].
SLC10A1 changes the state of LYPD3 [PMID 27129696, 32209977]; MAP3K20 [PMID 27129696, 32209977]; MCL1 [PMID 21507240, 29024779]; MYBPC1 [PMID 27129696, 32209977]; NR1H4 [PMID 19445040, 19464309, 23850984, 25106415, 25862123, 27450509 and 3 more]; PARP15 [PMID 27129696, 32209977]; PLCE1 [PMID 27129696, 32209977]; POSTN [PMID 27129696, 32209977]; PPRC1 [PMID 27129696, 32209977]; PSD4 [PMID 27129696, 32209977]; PSMD14 [PMID 27129696, 32209977]; PTK2 [PMID 12873810, 15767249, 16322111, 19837105, 20020783, 23300732 and 2 more]; SCN5A [PMID 27129696, 32209977]; SKOR1 [PMID 27129696, 32209977]; SLC38A10 [PMID 27129696, 32209977]; SLCO1B1 [PMID 19464309, 23850984, 25106415, 25862123, 27450509, 27989701 and 3 more]; TRPA1 [PMID 27129696, 32209977]; USP3 [PMID 27129696, 32209977]; ZNF256 [PMID 27129696, 32209977]; ZNF836 [PMID 27129696, 32209977].
SLC10A1 has its expression controlled by RARA; RARB; RARG; RXRA.
SLC10A1 is affected by 1,1,1-Trichloro-2-(o-chlorophenyl)-2-(p-chlorophenyl)ethane [PMID 24464585]; 17alpha-ethynylestradiol [PMID 8997249, 12187295, 12507762, 16487557, 16606610, 17108234 and 7 more]; 17beta-estradiol [PMID 20106945]; 2,3,7,8-tetrachlorodibenzodioxine [PMID 16054898, 16837569, 18796159, 19692669, 19770486, 20106945 and 7 more]; 3,3',5,5'-tetrabromobisphenol A [PMID 27989701]; Augmentin [PMID 34767876]; CGP 52608 [PMID 28238834]; DDT [PMID 24464585]; Heliotrine [PMID 26100227]; N-benzoylglycine [PMID 30639138]; O-methyleugenol [PMID 32234424]; Ro 41-5253 [PMID 25550158]; Senkirkine [PMID 26100227]; acetamides [PMID 22641618]; afimoxifene [PMID 29285606]; aflatoxin B1 [PMID 19770486, 20106945, 27153756, 32234424]; albuterol [PMID 37632784]; all-trans-retinoic acid [PMID 25550158]; anthraquinone [PMID 22641618]; aristolochic acid A [PMID 33212167]; atazanavir sulfate [PMID 32152650]; benzenesulfonates [PMID 22641618]; benzo[a]pyrene [PMID 19770486, 20106945, 22316170, 32234424]; beta-naphthoflavone [PMID 22258563]; bisphenol A [PMID 27989701].
SLC10A1 is affected by bisphenol F [PMID 27989701]; bosentan [PMID 27765674, 28369585, 29761207]; bromosulfophthalein [PMID 25106415]; carbamazepine [PMID 17112801]; carmustine [PMID 15980968]; carvedilol [PMID 37632784]; chenodeoxycholic acid [PMID 25055961, 27743861, 32152650, 33819548]; cholic acid [PMID 11438506, 16002565, 17521389, 25055961, 25582706]; clavulanic acid [PMID 34767876]; cocaine [PMID 12629581]; cyclosporin A [PMID 19770486, 20106945, 23830897, 24973091, 26198044, 27765674 and 5 more]; cylindrospermopsin [PMID 24921660]; daidzein [PMID 25319728]; deoxycholic acid [PMID 32152650, 33819548]; dexamethasone [PMID 20832446, 20888898, 29222744]; dieldrin [PMID 23153324, 24464585]; endosulfan [PMID 24464585]; estrone 3-sulfate [PMID 25319728]; ethambutol [PMID 35835356]; fenofibrate [PMID 25572481, 27765674]; fusidic acid [PMID 27676153]; glycochenodeoxycholic acid [PMID 32152650, 33819548]; glycocholic acid [PMID 32152650, 33819548]; glycodeoxycholic acid [PMID 32152650, 33819548]; heptachlor [PMID 23153324, 24464585].
SLC10A1 is affected by hexachlorocyclohexane [PMID 24464585]; icariside II [PMID 35802278]; indole-3-acetic acid [PMID 30639138]; indoxyl sulfate [PMID 30639138]; isoniazide [PMID 35835356]; lipopolysaccharide [PMID 15205115, 15205389, 15312234, 15313196, 16002565, 30633930]; macitentan [PMID 28369585]; nefazodone [PMID 24136188, 32152650]; nifedipine [PMID 32209977]; obeticholic acid [PMID 15644430, 15911693]; oltipraz [PMID 16837569]; p-cresol sulfate [PMID 30639138]; paracetamol [PMID 15496496, 29067470, 29246445, 33819548]; perfluorononanoic acid [PMID 32588087]; perfluorooctane-1-sulfonic acid [PMID 32253466, 33772556]; perfluorooctanoic acid [PMID 32253466, 33772556]; phenobarbital [PMID 16510358, 16837569, 19084549, 35881160]; piperazines [PMID 22641618]; propiconazole [PMID 36291160]; pyrazinecarboxamide [PMID 35835356]; pyrrolizidine alkaloid [PMID 26100227]; rifampicin [PMID 16837569, 35835356]; ritonavir [PMID 26626330]; sodium arsenite [PMID 29301061]; sodium atom [PMID 25862123, 27450509].
SLC10A1 is affected by sulforaphane [PMID 34767876]; tamoxifen [PMID 29285606]; tartrazine [PMID 33819548]; taurocholic acid [PMID 25319728, 32209977]; tebuconazole [PMID 36291160]; tolvaptan [PMID 26507107]; triclosan [PMID 33819548, 34681664]; troglitazone [PMID 25572481]; valproic acid [PMID 27765674, 29154799].
SLC10A1 is in a complex with RORA.